In lung cancer, lncRNAs regulate chemosensitivity through various mechanisms
The function of LncRNAs and their role in the prediction, diagnosis, and prognosis of lung cancer. Yu Chen, et al. Clin Transl Med. 2021 Apr;11(4):e367. PMC8021541, F1

In lung cancer, lncRNAs regulate chemosensitivity through various mechanisms. A, LncRNAs regulate chemosensitivity through different signaling pathways. P: phosphorylated.①② LncRNAs regulate EMT‐mediated chemosensitivity by MAPK/ERK signaling pathways.④⑤⑥ LncRNAs regulate cancer cell stemness, EMT and chemosensitivity by regulating Wnt/β‐catenin signaling pathway. ③⑧ LncRNAs regulate chemosensitivity by modulating PI3K/AKT/mTOR and NF‐κB signaling pathway.⑦ LncRNAs regulate chemosensitivity through modulating STAT3 signaling pathway.⑨⑩ LncRNAs also regulate chemosensitivity through crosstalk between apoptosis and autophagy. Beclin‐1 doesn't produce two fragments named “N” and “C.” Beclin‐1 is activated and can induce autophagy and inhibit apoptosis regulated by mitochondrial pathway.②⑥⑦⑨⑩ LncRNAs sponge miRNAs and then regulate downstream signaling pathways. (Note: The lncRNA‐miRNA complex is regarded as a whole, and the arrows emitted by the complex in the figure represent that the complex promotes the expression of microRNA target genes. B, LncRNAs regulate autophagy‐mediated chemosensitivity. The process of autophagy is divided into the following five different stages: ①Autophagy initiation; ②Nucleation; ③Elongation; ⑤Fusion with the lysosome; and ⑤Degradation. LncRNAs bind to miRNAs, or directly target autophagy protein Beclin‐1 or ATG family proteins or LC3 to regulate autophagy, thereby affecting chemosensitivity. C, LncRNAs regulate chemosensitivity by modulating MDR‐related genes. The ABC transporters not only excrete intracellular chemotherapy drugs, but also mediate lysosomal sequestration of chemotherapy drugs, then reducing the concentration of intracellular chemotherapy drugs, which makes lung cancer cells resistant to chemotherapy. LncRNAs bind to miRNAs or directly regulate MDR through modulating the expression of MDR‐related genes (MDR1, MRP1, and MRP7)

Text mining of the figure suggests these Homo sapiens genes: CD9, MDM4, ABCC1, MSH3, XIST, XIC, ITK, SLC22A3, MAP1LC3A, ULK1, NNT
